A human gene variant entry

Variations:
* mutations; OmimVar: 136530

Networks:
* KISS1-GnRH-LH/FSH-E2 signaling (nt06323)

Diseases:
* Isolated follicle-stimulating hormone deficiency (H01253)

This variant is FSHB mutation.
KEGG variant 2488v1, Homo sapiens
Type: Loss of function
Gene: FSHB  follicle stimulating hormone subunit beta

References:
* Zheng J et al. Novel FSHbeta mutation in a male patient with isolated FSH deficiency and infertility. Eur J Med Genet 60:335-339 (2017) doi:10.1016/j.ejmg.2017.04.004
* Layman LC. Mutations in the follicle-stimulating hormone-beta (FSH beta) and FSH receptor genes in mice and humans. Semin Reprod Med 18:5-10 (2000) doi:10.1055/s-2000-13470
* Layman LC and McDonough PG. Mutations of follicle stimulating hormone-beta and its receptor in human and mouse: genotype/phenotype. Mol Cell Endocrinol 161:9-17 (2000) doi:10.1016/S0303-7207(99)00217-8
